Organism: Drosophila melanogaster

Steps in order:

Reaction 1: Tyrosine kinase Hopscotch (HOP) binds to the transmembrane cytokine receptor Domeless (DOME) to form the HOP:DOME complex
The Domeless (DOME) cytokine receptor contains no tyrosine kinase domain. However, it is constitutively associated with the JAK tyrosine kinase, Hopscotch (HOP).
HOP [cytosol] + DOME [plasma membrane] -> HOP:DOME [plasma membrane]
Where:
  HOP:DOME = complex of HOP, DOME
Leads to: step 2

Reaction 2: DOME:HOP complex forms a dimer at the plasma membrane
The HOP:DOME:DOME:HOP complex formation precedes ligand binding
2 HOP:DOME -> HOP:DOME:DOME:HOP
Location: plasma membrane
Where:
  HOP:DOME:DOME:HOP = complex of 2 HOP, 2 DOME
Evidence (PubMed): 12783781
Leads to: step 3

Reaction 3: UPD ligand binds to the HOP:DOME:DOME:HOP complex and activates HOP
The UPD (OS, UPD2, UPD3) family of ligands bind to the DOME:HOP dimer complex. Ligand binding suggests an induced conformational change in the DOME receptor that brings the HOP proteins, bound to the intracellular domains, closer together. The HOP tyrosine kinase is now activated.
HOP:DOME:DOME:HOP [plasma membrane] + UPD [extracellular region] -> HOP:DOME:UPD:DOME:HOP [plasma membrane]
Where:
  UPD = any of OS (upd1), UPD2, UPD3
  HOP:DOME:UPD:DOME:HOP = complex of 2 HOP, UPD, 2 DOME
Evidence (PubMed): 15925495, 12967563, 16277982, 11825879
Leads to: step 4

Reaction 4: Activated HOP is autophosphorylated and/or transphosphorylated
The activated HOPs phosphorylate themselves and each other. The precise residue position where this takes place is currently unknown as there are many potential phosphorylation sites on HOP.
2 ATP [cytosol] + HOP:DOME:UPD:DOME:HOP [plasma membrane] -> Phospho HOP:DOME:UPD:DOME:Phospho HOP [plasma membrane] + 2 ADP [cytosol]
Catalyst: HOP:DOME:UPD:DOME:HOP [plasma membrane], protein tyrosine kinase activity (active unit: HOP) (EC 2.7.10.2)
Where:
  Phospho HOP:DOME:UPD:DOME:Phospho HOP = complex of UPD, 2 DOME, 2 Phospho HOP
  Phospho HOP: with phosphorylated residue
Evidence (PubMed): 9784499, 11825879
Follows, from another pathway: Phosphorylated HOP is dephosphorylated by PTP61F isoform 1
Leads to: step 5
Leads on, in another pathway, to: Phosphorylated HOP is dephosphorylated by PTP61F isoform 1

Reaction 5: Phosphorylated HOP phosphorylates DOME
Tyr966 on the cytoplasmic tail of the DOME receptor is phosphorylated by phosphorylated HOP.
2 ATP [cytosol] + Phospho HOP:DOME:UPD:DOME:Phospho HOP [plasma membrane] -> 2 ADP [cytosol] + Phospho HOP:Phospho DOME:UPD:Phospho DOME:Phospho HOP [plasma membrane]
Catalyst: Phospho HOP:DOME:UPD:DOME:Phospho HOP [plasma membrane], protein tyrosine kinase activity (active unit: Phospho HOP) (EC 2.7.10.2)
Where:
  Phospho HOP:Phospho DOME:UPD:Phospho DOME:Phospho HOP = complex of UPD, 2 Phospho HOP, 2 Phospho DOME
  Phospho DOME: with O4'-phospho-L-tyrosine at 966
Evidence (PubMed): 9047382, 11825879, 9620640
Leads on, in another pathway, to: STAT92E binds to phosphorylated HOP and phosphorylated DOME

Members (5): dome, hop, upd1, upd2, upd3

These steps make up the pathway: Formation of the activated receptor complex
Reactome R-DME-209209

Part of: JAK/STAT pathway

Spatzle (SPZ) dimer binding leads to Toll (TL) receptor homodimerisation and activation.
Evidence (PubMed): 16794031